tel1
Schizosaccharomyces pombe, Gene Ontology annotations (PomBase)

Regulator gene: SPCC23B6.03c, ATM checkpoint kinase

Targets (5):
- mrc1 (SPAC694.06c), claspin: target of protein serine/threonine kinase activity, direct assay, PMID 14585996
- rad9 (SPAC664.07c), checkpoint clamp complex protein Rad9: target of protein serine/threonine kinase activity, mutant phenotype, PMID 15155581
- mek1 (SPAC14C4.03), meiosis-specific serine/threonine protein kinase: target of protein serine/threonine kinase activity, direct assay, during or as part of meiotic interphase, positive regulation of initiation of premeiotic DNA replication, PMID 21084840
- hta2 (SPAC19G12.06c), histone H2A beta: target of histone H2A kinase activity, experiment, during or as part of mitotic DNA damage checkpoint signaling, PMID 15226425
- hta1 (SPCC622.08c), histone H2A alpha: target of histone H2A kinase activity, experiment, during or as part of mitotic DNA damage checkpoint signaling, PMID 15226425
